Organism: Homo sapiens

Receptors in cell-cell communication lists:
BTNL8 (Butyrophilin-like protein 8): listed by Cellinker (via LIANA)
CD72 (B-cell differentiation antigen CD72): listed by Cellinker (via LIANA)
ILDR1 (Immunoglobulin-like domain-containing receptor 1): listed by Cellinker (via LIANA)
MOG (Myelin-oligodendrocyte glycoprotein): listed by Cellinker (via LIANA)
MPZ (Myelin protein P0): listed by Cellinker (via LIANA)
PDCD1 (Programmed cell death protein 1): listed by Cellinker (via LIANA)
PDGFRB (Platelet-derived growth factor receptor beta): listed by Cellinker (via LIANA)
TARM1 (T-cell-interacting, activating receptor on myeloid cells protein 1): listed by Cellinker (via LIANA)
TIGIT (T-cell immunoreceptor with Ig and ITIM domains): listed by Cellinker (via LIANA)

Ligand: FCGR2A
Protein name: Low affinity immunoglobulin gamma Fc region receptor II-a